Pathway figure: Model representing the signaling pathway of G17-induced migration
Paper: Glycogen Synthase Kinase-3beta regulates Snail and beta-catenin during gastrin-induced migration of gastric cancer cells. Prajna Mishra, et al. J Mol Signal. 2010;5:9-9. PMC2912299, F7
Text mining of the figure suggests these Homo sapiens genes: CCKBR, MAP3K11, MAPK8, MAPK9, MAPK10, CTNNB1, SNAI1, JUN, MMP7

Caption: Model representing the signaling pathway of G17-induced migration. Stimulation of G17/CCK2R pathway leads to activation of two separate signaling axes: (i) an activation of MLK3/JNK1 axis, which via activation of its downstream transcription factor c-Jun induces MMP7 transcription leading to increased migration; (ii) an induction of GSK3βSer9 phosphorylation (inhibition of axis) via a PI3Kinase-independent (and yet unknown) mechanism. This leads to an increase in Snail protein expression and β-catenin nuclear translocation, combination of which lead to increased MMP7 transcription and cell migration.
